# Flavonol
KEGG compound C01495

Properties
* Formula: C15H10O3
* Exact mass: 238.0630
* Mol weight: 238.24

Reactions
* UDP-glucose + Flavonol <=> UDP + Flavonol 3-O-beta-D-glucoside (R03267, EC 2.4.1.91)
* UDP-glucose + Flavonol <=> UDP + Flavonol 7-O-beta-D-glucoside (R07338, EC 2.4.1.237)
* Dihydroflavonol + 2-Oxoglutarate + Oxygen <=> Flavonol + Succinate + CO2 + H2O (R07368, EC 1.14.20.6)

Pathways
* Biosynthesis of plant secondary metabolites (map01060)

Comment
* Generic compound in reaction hierarchy

Cross-references
* PubChem: 4665
* ChEBI: 5078
* J-GLOBAL: J1.628D
